Htra1 (MGI:MGI:1929076)
Organism: Mus musculus
Type: Gene Ontology causal activity model

Annotated activities:
- Htra1 acts causally upstream of or within chorionic trophoblast cell differentiation [mutant phenotype: PMID 25446274]
- Htra1 acts causally upstream of or within placenta development [mutant phenotype: PMID 25446274]
- Htra1 acts causally upstream of or within negative regulation of BMP signaling pathway [direct assay: PMID 14973287]
- Htra1 acts causally upstream of or within negative regulation of transforming growth factor beta receptor signaling pathway [direct assay: PMID 14973287]
- Htra1 has protein binding; input Bmp4 [physical interaction: PMID 14973287]
- Htra1 has protein binding; input Gdf5 [physical interaction: PMID 14973287]